MNXR110576: 1,2,4-trichlorobenzene,NADH:oxygen oxidoreductase (1,2-hydroxylating)

Reaction: NADH (MNXM10) + H(+) (MNXM1) + 1,2,4-trichlorobenzene (MNXM4214) + O2 (MNXM735438) = (1S,2R)-3,4,6-trichlorocyclohexa-3,5-diene-1,2-diol (MNXM5359) + NAD(+) (MNXM8)
Mass and charge balanced.
EC numbers: 1.14.12.-; 1.14.12.26 (chlorobenzene dioxygenase)

The same reaction in each source database:
- KEGG R06831 (1,2,4-trichlorobenzene,NADH:oxygen oxidoreductase (1,2-hydroxylating)): 1,2,4-Trichlorobenzene + NADH + H+ + Oxygen <=> 3,4,6-Trichloro-cis-1,2-dihydroxycyclohexa-3,5-diene + NAD+
- MetaCyc RXN-9877: 1,2,4-trichlorobenzene + dioxygen + NADH + H+ => (1R,2S)-3,4,6-trichlorocyclohexa-3,5-diene-1,2-diol + NAD+
- ModelSEED rxn04646 (R06831): NADH + O2 + H+ + Trichlorobenzene A = NAD + 3,4,6-Trichloro-cis-1,2-dihydroxycyclohexa-3,5-diene
